EC 3.5.99.2: aminopyrimidine aminohydrolase

Reaction catalysed:
- 4-amino-5-aminomethyl-2-methylpyrimidine + H2O = 4-amino-5-hydroxymethyl-2-methylpyrimidine + NH4(+)
- thiamine + H2O = 5-(2-hydroxyethyl)-4-methylthiazole + 4-amino-5-hydroxymethyl-2-methylpyrimidine + H(+)
Other names: thiaminase; thiaminase II
Comments:
- Previously known as thiaminase II, this enzyme is involved in the regeneration of the thiamine pyrimidine from degraded products, rather than in thiamine degradation, and participates in thiamine salvage pathways.
Class: Hydrolases (EC 3.-.-.-) > Acting on carbon-nitrogen bonds, other than peptide bonds (EC 3.5.-.-) > In other compounds (EC 3.5.99.-)
Rhea reactions: thiamine + H2O = 5-(2-hydroxyethyl)-4-methylthiazole + 4-amino-5-hydroxymethyl-2-methylpyrimidine + H(+) (RHEA:17509); 4-amino-5-aminomethyl-2-methylpyrimidine + H2O = 4-amino-5-hydroxymethyl-2-methylpyrimidine + NH4(+) (RHEA:31799)
Pathways recorded on its proteins:
- Cofactor biosynthesis; thiamine diphosphate biosynthesis (20)
- Cofactor biosynthesis; thiamine diphosphate biosynthesis; 4-amino-2-methyl-5-diphosphomethylpyrimidine from 5-amino-1-(5-phospho-D-ribosyl)imidazole (2)

Swiss-Prot proteins (22 in 21 organisms):
- Arabidopsis thaliana (Mouse-ear cress): TH2 (F4KFT7), TENA_E (Q9ASY9)
- Bacillus subtilis (strain 168): tenA (P25052)
- Glycine max (Soybean) (Glycine hispida): TENA_E (Q9SWB6)
- Halalkalibacterium halodurans (strain ATCC BAA-125 / DSM 18197 / FERM 7344 / JCM 9153 / C-125) (Bacillus halodurans): tenA (Q9K9G8)
- Helicobacter pylori (Campylobacter pylori): tenA (A8KRL3)
- Saccharomyces cerevisiae (strain ATCC 204508 / S288c) (Baker's yeast): THI20 (Q08224)
- Staphylococcus aureus (strain COL): tenA (Q5HEA5)
- Staphylococcus aureus (strain MRSA252): tenA (Q6GEY1)
- Staphylococcus aureus (strain MSSA476): tenA (Q6G7L6)
- Staphylococcus aureus (strain MW2): tenA (Q7A0C8)
- Staphylococcus aureus (strain Mu50 / ATCC 700699): tenA (Q99SG3)
- Staphylococcus aureus (strain N315): tenA (Q7A4F3)
- Staphylococcus aureus (strain NCTC 8325 / PS 47): tenA (Q2FWG0)
- Staphylococcus aureus (strain USA300): tenA (Q2FF32)
- Staphylococcus aureus (strain bovine RF122 / ET3-1): tenA (Q2YUL0)
- Staphylococcus carnosus (strain TM300): tenA (O54496)
- Staphylococcus epidermidis (strain ATCC 12228 / FDA PCI 1200): tenA (Q8CNK1)
- Staphylococcus epidermidis (strain ATCC 35984 / DSM 28319 / BCRC 17069 / CCUG 31568 / BM 3577 / RP62A): tenA (Q5HMC7)
- Staphylococcus haemolyticus (strain JCSC1435): tenA (Q4L7X6)
- Staphylococcus saprophyticus subsp. saprophyticus (strain ATCC 15305 / DSM 20229 / NCIMB 8711 / NCTC 7292 / S-41): tenA (Q49Z42)
- Zea mays (Maize): TENA2 (B6TPF2)
